# inactivation no afterpotential D protein
KEGG ortholog K13804
Symbol: INAD

Pathways:
* Phototransduction - fly (map04745)

Genes in model organisms:
* Drosophila melanogaster (fruit fly): inaD

Cross-references:
* GO: 0030159 0031473

References:
* Shieh BH and Niemeyer B. A novel protein encoded by the InaD gene regulates recovery of visual transduction in Drosophila. Neuron 14:201-10 (1995) PMID:7826638
* Tsunoda S et al. Independent anchoring and assembly mechanisms of INAD signaling complexes in Drosophila photoreceptors. J Neurosci 21:150-8 (2001) doi:10.1523/JNEUROSCI.21-01-00150.2001
